SynGO synapse annotation of Dclk1
GO-CAM causal activity model. Organism: Mus musculus.
Rationale: Figure 1a, S1: generation of a polyclonal pan-DCLK-antibody against the DCLK1 DCX domain. Targets a region with high homology between DCLK1 and DCLK2, has higher affinity for GFP-DCLK1 than GFP-DCLK2, and was validated with DCLK1-/- and DCLK2-/- knockout mouse controls. Figure 1i-j: immunofluorescence staining for endogenous PSD95 (DLG4) and overexpressed GFP-DCLK1 in cultured hippocampal neurons showed DCLK1 localization to dendrites and dendritic spines. Figure 1k: DCLK was enriched in SV, synaptic plasma membrane and PSD biochemical fractions. Figure 1l: pulldown of anti-DCLK in adult brain yields PSD95 (DLG4).. Experimental description: Mice were used throughout the study; knockouts, shRNA and GFP contructs. "Golgi staining of the hippocampal CA1 area prepared from wild-type or DCLK1-/- mice" "The cDNA of mouse wild-type DCLK1 sequence was amplified by PCR and inserted into pEGFP-N1 (Clontech) to generate DCLK1-GFP" RNAi: "The RNAi-targeting sequence for DCLK1 (5'-GGTTCGATTCTACAGA AAT-3') was as previously reported17. The targeting sequence for DCLK2 (5'-GCAGGTTACTTGTCTGCAAGA-3') was designed ab initio and its effect was confirmed by co-transfection with DCLK2-GFP. These oligonucleotides were ligated into the shRNA expression vector (pSilencer 2.0-U6; Invitrogen) and transfected into cells using the Effectene transfection reagent (Qiagen). Stealth RNAi Negative Control Duplexes (Invitrogen) were used as control shRNAs. The sequence for a resistant form of DCLK1 was designed by introducing three-point mutations into the original sequences (5'-GGTCCGATTTTACAGG AAT-3')."
Gene products: Dclk1

Annotated activities:
1. activity of Dclk1 [PMID 23385585]
   occurs in: postsynapse (part of glutamatergic synapse (part of hippocampal formation)) [PMID 23385585]